gje1 (ZFIN:ZDB-GENE-050320-121)
Organism: Danio rerio
Type: Gene Ontology causal activity model

Annotated activities:
- gje1a has gap junction channel activity [direct assay: PMID 18068130]